MNXR203591: reaction in the MetaNetX namespace

Reaction: FADH2 (MNXM1105762) + 5-bromoindole (MNXM1412156) + 3 H(+) (MNXM1) + O2 (MNXM735438) + bromide (MNXM740736) = FAD (MNXM1364149) + 3,5-dibromoindole (MNXM1412157) + 2 H2O (WATER)
Mass and charge balanced.
Compounds:
- FADH2 (MNXM1105762; chebi:58307), C27H33N9O15P2, charge -2, SMILES CC1=CC2=C(C=C1C)N(C[C@H](O)[C@H](O)[C@H](O)COP(=O)([O-])OP(=O)([O-])OC[C@H]1O[C@@H](N3C=NC4=C3N=CN=C4N)[C@H](O)[C@@H]1O)C1=C(N2)C(=O)NC(=O)N1
- 5-bromoindole (MNXM1412156; chebi:232364), C8H6BrN, charge 0, SMILES BrC1=CC2=C(C=C1)NC=C2
- H(+) (MNXM1; mnx:PROTON), H, charge 1, SMILES [H+]
- O2 (MNXM735438; chebi:15379), O2, charge 0, SMILES O=O
- bromide (MNXM740736; chebi:15858), Br, charge -1, SMILES [Br-]
- FAD (MNXM1364149; chebi:57692), C27H33N9O15P2, charge 0, SMILES CC1=CC2=C(C=C1C)N(C[C@H](O)[C@H](O)[C@H](O)COP(=O)(O)OP(=O)(O)OC[C@H]1O[C@@H](N3C=NC4=C3N=CN=C4N)[C@H](O)[C@@H]1O)C1=NC(=O)NC(=O)C1=N2
- 3,5-dibromoindole (MNXM1412157; chebi:232365), C8H5Br2N, charge 0, SMILES BrC1=CC2=C(C=C1)NC=C2Br
- H2O (WATER; mnx:WATER), H2O, charge 0, SMILES [H]O[H]

The same reaction in each source database:
- Rhea 82527: 5-bromoindole + bromide + FADH2 + O2 = 3,5-dibromoindole + FAD + 2 H2O
